# yhjE to sipV operon

Organism: Bacillus subtilis 168
Source: SubtiWiki

Genes in order:
1. yhjE (BSU_10480): unknown
2. sipV (BSU_10490): signal peptidase I

Repressed by: lexA
